Automatic matches of the figure's words to Homo sapiens gene names (unchecked): DLK1, YY1, EIF4E3, EIF4EBP1, TWIST1, MTOR, FOXO3, CTNNB1, TFRC, IGF1, HTR2A

Caption: myomiRs and muscle mass wasting and atrophy pathways. MyoD is able to activate miR-206, promoting an inhibiting effect on Twist-1 protein, diminishing muscle cell differentiation (). miR-206 and miR-21 regulate the action of YY1 and eIF4E3, promoting muscle mass wasting (). Myostatin increases miR-1 expression, promoting a reduction in heat shock protein 70 (HSP70) action, decreasing Akt phosphorylation, and its regulation of Foxo3. When Foxo3 is not phosphorylated, the expression of several proteins that induce atrophy, including Atrogin-1 and MuRF1, are enhanced (). The let-7d-3p downregulates transferrin receptor (TFRC), affecting muscle cell proliferation and myogenic differentiation (). miR-3184-3p inhibits Wnt/β-catenin pathway, impairing myogenic differentiation (). mir-345-5p downregulates genes and proteins involved in IGF1 pathway, decreasing anabolic signaling. miR-1296-5p regulates HTR2A gene, reducing the participation of serotonin in the induction of myogenesis (). miR-199a-3p affects the EIF4EBP1 gene, reducing mTOR pathway activity, interfering in protein synthesis (). miR-423-3p promotes reduction of calcium signaling, affecting CAMK2A gene (). miR-423-5p downregulates DLK1, what is involved with muscle hypertrophy; thus, reducing this capacity ().
Paper: Role of Exosomal MicroRNAs and myomiRs in the Development of Cancer Cachexia-Associated Muscle Wasting. Rodolfo Marinho, et al. Front Nutr. 2017;4:69. PMC5767254, Figure 1
Pathway figure: myomiRs and muscle mass wasting and atrophy pathways
